Regulon: HcpR regulon
Species: Bacteroides dorei DSM 17855
Database: RegPrecise 3
Biological process: Nitrosative stress response
Effector: Nitric oxide
Regulator family: CRP
Regulator locus tag: BACDOR_04542
Regulog: HcpR - Bacteroidaceae
Regulator type: Transcription factor
Regulation mode: activator
Size: 3 genes in 2 operons
Method: comparative genomics reconstruction; positions are relative to the first gene's start codon

Regulated operons:
- hcpR. Site: TTGTACCATATGTTACAG at -49 (score 6.1). Genes: hcpR (BACDOR_04542): Hcp transcriptional regulator HcpR, Crp family.
- hcp-dnrN. Site: CTGTAACATATGGTACAA at -35 (score 6.1). Genes: hcp (BACDOR_04541): Hydroxylamine reductase (EC 1.7.-.-); dnrN (BACDOR_04540): Nitric oxide-dependent regulator DnrN or NorA.
